Enoxaparin Action Pathway (SMP0126159)

Organism: Homo sapiens
Category: Drug Action

Summary
Enoxaparin is a heparin with a low molecular weight, it is usually administered either by subcutaneous or intravenous injection. It has an immediate onset of action, it binds to antithrombin III, inhibiting factor Xa ceasing the conversion of prothrombin to thrombin. Without thrombin fibrinogen cannot convert to fibrin to form a clot this prevents blood clot events from occurring. Enoxaparin is metabolized by the liver through depolymerization and desulfation to lower molecular weight metabolites. It is eliminated by the kidneys and generally has a half-life of 4 hours. If too much is administered a hemorrhage can occur, this overdose can be neutralized with a protamine sulfate solution equal to the dose of enoxaparin given. Enoxaparin can interact with some herbs and supplements, avoid those with anticoagulant and antiplatelet activity such as garlic, ginger, bilberry, danshen, piracetam and ginkgo biloba.

Proteins
Antithrombin-III (SERPINC1, P01008); Coagulation factor X (F10, P00742); Prothrombin (F2, P00734); Fibrinogen alpha chain (FGA, P02671); Fibrinogen beta chain (FGB, P02675); Fibrinogen gamma chain (FGG, P02679)

Compounds and other labels in the diagram
Calcium; Enoxaparin; Inhibition

References
PMID 21470072, PMID 11927128, PMID 8703665, PMID 6688357, PMID 2990550, PMID 14702039, PMID 6298709, PMID 6572945, PMID 8476848, PMID 1902434, PMID 3768336, PMID 15489334